Phospholipid_translocation
Type: phenotype
Organism: Homo sapiens
Identifier: SIGNOR-PH241

Curated causal relations that act on it:
ATP10A-CDC50A P4-ATPase complex (complex: ATP10A, TMEM30A) up-regulates Phospholipid_translocation (phenotype) (indirect).
  Evidence (PMID 30509129; Homo sapiens): P4-ATPases, a subfamily of the P-type ATPase super-family, are conserved in all eukaryotes (Table 1) (33, 34). P4-ATPases form heteromeric complexes with members of the CDC50 protein family. CDC50 proteins are reminiscent of the β-subunit of oligomeric P2C-ATPases such as Na+/K+ and H+/K+ pumps, another subfamily of the P-type ATPase superfamily (Fig. 1) (18, 35–38). Most human P4-ATPases form heterodimers with CDC50 proteins, which contain 2 transmembrane (TM) segments and a glycosylated exoplasmic domain (Fig. 1) (25, 29, 37, 39–41). Mammalian CDC50A and CDC50B seem to be expressed in many tissues, whereas CDC50C is specifically expressed in spermatocytes and spermatids

ATP10B-CDC50A P4-ATPase complex (complex: ATP10B, TMEM30A) up-regulates Phospholipid_translocation (phenotype) (indirect).
  Evidence (PMID 30509129; Homo sapiens): P4-ATPases, a subfamily of the P-type ATPase super-family, are conserved in all eukaryotes (Table 1) (33, 34). P4-ATPases form heteromeric complexes with members of the CDC50 protein family. CDC50 proteins are reminiscent of the β-subunit of oligomeric P2C-ATPases such as Na+/K+ and H+/K+ pumps, another subfamily of the P-type ATPase superfamily (Fig. 1) (18, 35–38). Most human P4-ATPases form heterodimers with CDC50 proteins, which contain 2 transmembrane (TM) segments and a glycosylated exoplasmic domain (Fig. 1) (25, 29, 37, 39–41). Mammalian CDC50A and CDC50B seem to be expressed in many tissues, whereas CDC50C is specifically expressed in spermatocytes and spermatids

ATP10D-CDC50A P4-ATPase complex (complex: TMEM30A, ATP10D) up-regulates Phospholipid_translocation (phenotype) (indirect).
  Evidence (PMID 30509129; Homo sapiens): P4-ATPases, a subfamily of the P-type ATPase super-family, are conserved in all eukaryotes (Table 1) (33, 34). P4-ATPases form heteromeric complexes with members of the CDC50 protein family. CDC50 proteins are reminiscent of the β-subunit of oligomeric P2C-ATPases such as Na+/K+ and H+/K+ pumps, another subfamily of the P-type ATPase superfamily (Fig. 1) (18, 35–38). Most human P4-ATPases form heterodimers with CDC50 proteins, which contain 2 transmembrane (TM) segments and a glycosylated exoplasmic domain (Fig. 1) (25, 29, 37, 39–41). Mammalian CDC50A and CDC50B seem to be expressed in many tissues, whereas CDC50C is specifically expressed in spermatocytes and spermatids

ATP11A-CDC50A P4-ATPase complex (complex: TMEM30A, ATP11A) up-regulates Phospholipid_translocation (phenotype) (indirect).
  Evidence (PMID 30509129; Homo sapiens): P4-ATPases, a subfamily of the P-type ATPase super-family, are conserved in all eukaryotes (Table 1) (33, 34). P4-ATPases form heteromeric complexes with members of the CDC50 protein family. CDC50 proteins are reminiscent of the β-subunit of oligomeric P2C-ATPases such as Na+/K+ and H+/K+ pumps, another subfamily of the P-type ATPase superfamily (Fig. 1) (18, 35–38). Most human P4-ATPases form heterodimers with CDC50 proteins, which contain 2 transmembrane (TM) segments and a glycosylated exoplasmic domain (Fig. 1) (25, 29, 37, 39–41). Mammalian CDC50A and CDC50B seem to be expressed in many tissues, whereas CDC50C is specifically expressed in spermatocytes and spermatids

ATP11B-CDC50A P4-ATPase complex (complex: TMEM30A, ATP11B) up-regulates Phospholipid_translocation (phenotype) (indirect).
  Evidence (PMID 30509129; Homo sapiens): P4-ATPases, a subfamily of the P-type ATPase super-family, are conserved in all eukaryotes (Table 1) (33, 34). P4-ATPases form heteromeric complexes with members of the CDC50 protein family. CDC50 proteins are reminiscent of the β-subunit of oligomeric P2C-ATPases such as Na+/K+ and H+/K+ pumps, another subfamily of the P-type ATPase superfamily (Fig. 1) (18, 35–38). Most human P4-ATPases form heterodimers with CDC50 proteins, which contain 2 transmembrane (TM) segments and a glycosylated exoplasmic domain (Fig. 1) (25, 29, 37, 39–41). Mammalian CDC50A and CDC50B seem to be expressed in many tissues, whereas CDC50C is specifically expressed in spermatocytes and spermatids

ATP11C-CDC50A P4-ATPase complex (complex: ATP11C, TMEM30A) up-regulates Phospholipid_translocation (phenotype) (indirect).
  Evidence (PMID 30509129; Homo sapiens): P4-ATPases, a subfamily of the P-type ATPase super-family, are conserved in all eukaryotes (Table 1) (33, 34). P4-ATPases form heteromeric complexes with members of the CDC50 protein family. CDC50 proteins are reminiscent of the β-subunit of oligomeric P2C-ATPases such as Na+/K+ and H+/K+ pumps, another subfamily of the P-type ATPase superfamily (Fig. 1) (18, 35–38). Most human P4-ATPases form heterodimers with CDC50 proteins, which contain 2 transmembrane (TM) segments and a glycosylated exoplasmic domain (Fig. 1) (25, 29, 37, 39–41). Mammalian CDC50A and CDC50B seem to be expressed in many tissues, whereas CDC50C is specifically expressed in spermatocytes and spermatids

ATP8A1-CDC50A P4-ATPase complex (complex: TMEM30A, ATP8A1) up-regulates Phospholipid_translocation (phenotype) (indirect).
  Evidence (PMID 30509129; Homo sapiens): P4-ATPases, a subfamily of the P-type ATPase super-family, are conserved in all eukaryotes (Table 1) (33, 34). P4-ATPases form heteromeric complexes with members of the CDC50 protein family. CDC50 proteins are reminiscent of the β-subunit of oligomeric P2C-ATPases such as Na+/K+ and H+/K+ pumps, another subfamily of the P-type ATPase superfamily (Fig. 1) (18, 35–38). Most human P4-ATPases form heterodimers with CDC50 proteins, which contain 2 transmembrane (TM) segments and a glycosylated exoplasmic domain (Fig. 1) (25, 29, 37, 39–41). Mammalian CDC50A and CDC50B seem to be expressed in many tissues, whereas CDC50C is specifically expressed in spermatocytes and spermatids

ATP8A1-CDC50B P4-ATPase complex (complex: TMEM30B, ATP8A1) up-regulates Phospholipid_translocation (phenotype) (indirect).
  Evidence (PMID 30509129; Homo sapiens): P4-ATPases, a subfamily of the P-type ATPase super-family, are conserved in all eukaryotes (Table 1) (33, 34). P4-ATPases form heteromeric complexes with members of the CDC50 protein family. CDC50 proteins are reminiscent of the β-subunit of oligomeric P2C-ATPases such as Na+/K+ and H+/K+ pumps, another subfamily of the P-type ATPase superfamily (Fig. 1) (18, 35–38). Most human P4-ATPases form heterodimers with CDC50 proteins, which contain 2 transmembrane (TM) segments and a glycosylated exoplasmic domain (Fig. 1) (25, 29, 37, 39–41). Mammalian CDC50A and CDC50B seem to be expressed in many tissues, whereas CDC50C is specifically expressed in spermatocytes and spermatids

ATP8A2-CDC50A P4-ATPase complex (complex: ATP8A2, TMEM30A) up-regulates Phospholipid_translocation (phenotype) (indirect).
  Evidence (PMID 30509129; Homo sapiens): P4-ATPases, a subfamily of the P-type ATPase super-family, are conserved in all eukaryotes (Table 1) (33, 34). P4-ATPases form heteromeric complexes with members of the CDC50 protein family. CDC50 proteins are reminiscent of the β-subunit of oligomeric P2C-ATPases such as Na+/K+ and H+/K+ pumps, another subfamily of the P-type ATPase superfamily (Fig. 1) (18, 35–38). Most human P4-ATPases form heterodimers with CDC50 proteins, which contain 2 transmembrane (TM) segments and a glycosylated exoplasmic domain (Fig. 1) (25, 29, 37, 39–41). Mammalian CDC50A and CDC50B seem to be expressed in many tissues, whereas CDC50C is specifically expressed in spermatocytes and spermatids

ATP8B2-CDC50A P4-ATPase complex (complex: TMEM30A, ATP8B2) up-regulates Phospholipid_translocation (phenotype) (indirect).
  Evidence (PMID 30509129; Homo sapiens): P4-ATPases, a subfamily of the P-type ATPase super-family, are conserved in all eukaryotes (Table 1) (33, 34). P4-ATPases form heteromeric complexes with members of the CDC50 protein family. CDC50 proteins are reminiscent of the β-subunit of oligomeric P2C-ATPases such as Na+/K+ and H+/K+ pumps, another subfamily of the P-type ATPase superfamily (Fig. 1) (18, 35–38). Most human P4-ATPases form heterodimers with CDC50 proteins, which contain 2 transmembrane (TM) segments and a glycosylated exoplasmic domain (Fig. 1) (25, 29, 37, 39–41). Mammalian CDC50A and CDC50B seem to be expressed in many tissues, whereas CDC50C is specifically expressed in spermatocytes and spermatids

ATP8B2-CDC50B P4-ATPase complex (complex: ATP8B2, TMEM30B) up-regulates Phospholipid_translocation (phenotype) (indirect).
  Evidence (PMID 30509129; Homo sapiens): P4-ATPases, a subfamily of the P-type ATPase super-family, are conserved in all eukaryotes (Table 1) (33, 34). P4-ATPases form heteromeric complexes with members of the CDC50 protein family. CDC50 proteins are reminiscent of the β-subunit of oligomeric P2C-ATPases such as Na+/K+ and H+/K+ pumps, another subfamily of the P-type ATPase superfamily (Fig. 1) (18, 35–38). Most human P4-ATPases form heterodimers with CDC50 proteins, which contain 2 transmembrane (TM) segments and a glycosylated exoplasmic domain (Fig. 1) (25, 29, 37, 39–41). Mammalian CDC50A and CDC50B seem to be expressed in many tissues, whereas CDC50C is specifically expressed in spermatocytes and spermatids

ATP8B3-CDC50A P4-ATPase complex (complex: ATP8B3, TMEM30A) up-regulates Phospholipid_translocation (phenotype) (indirect).
  Evidence (PMID 30509129; Homo sapiens): P4-ATPases, a subfamily of the P-type ATPase super-family, are conserved in all eukaryotes (Table 1) (33, 34). P4-ATPases form heteromeric complexes with members of the CDC50 protein family. CDC50 proteins are reminiscent of the β-subunit of oligomeric P2C-ATPases such as Na+/K+ and H+/K+ pumps, another subfamily of the P-type ATPase superfamily (Fig. 1) (18, 35–38). Most human P4-ATPases form heterodimers with CDC50 proteins, which contain 2 transmembrane (TM) segments and a glycosylated exoplasmic domain (Fig. 1) (25, 29, 37, 39–41). Mammalian CDC50A and CDC50B seem to be expressed in many tissues, whereas CDC50C is specifically expressed in spermatocytes and spermatids

ATP8B4-CDC50A P4-ATPase complex (complex: TMEM30A, ATP8B4) up-regulates Phospholipid_translocation (phenotype) (indirect).
  Evidence (PMID 30509129; Homo sapiens): P4-ATPases, a subfamily of the P-type ATPase super-family, are conserved in all eukaryotes (Table 1) (33, 34). P4-ATPases form heteromeric complexes with members of the CDC50 protein family. CDC50 proteins are reminiscent of the β-subunit of oligomeric P2C-ATPases such as Na+/K+ and H+/K+ pumps, another subfamily of the P-type ATPase superfamily (Fig. 1) (18, 35–38). Most human P4-ATPases form heterodimers with CDC50 proteins, which contain 2 transmembrane (TM) segments and a glycosylated exoplasmic domain (Fig. 1) (25, 29, 37, 39–41). Mammalian CDC50A and CDC50B seem to be expressed in many tissues, whereas CDC50C is specifically expressed in spermatocytes and spermatids

ATP8B4-CDC50B P4-ATPase complex (complex: ATP8B4, TMEM30B) up-regulates Phospholipid_translocation (phenotype) (indirect).
  Evidence (PMID 30509129; Homo sapiens): P4-ATPases, a subfamily of the P-type ATPase super-family, are conserved in all eukaryotes (Table 1) (33, 34). P4-ATPases form heteromeric complexes with members of the CDC50 protein family. CDC50 proteins are reminiscent of the β-subunit of oligomeric P2C-ATPases such as Na+/K+ and H+/K+ pumps, another subfamily of the P-type ATPase superfamily (Fig. 1) (18, 35–38). Most human P4-ATPases form heterodimers with CDC50 proteins, which contain 2 transmembrane (TM) segments and a glycosylated exoplasmic domain (Fig. 1) (25, 29, 37, 39–41). Mammalian CDC50A and CDC50B seem to be expressed in many tissues, whereas CDC50C is specifically expressed in spermatocytes and spermatids